NrdR regulon
Renibacterium salmoninarum ATCC 33209, RegPrecise 3

Biological process: Deoxyribonucleotide biosynthesis
Effector: Deoxyribonucleotides
Regulator family: NrdR
Regulator locus tag: RSal33209_2478
Regulog: NrdR - Micrococcineae
Regulator type: Transcription factor
Regulation mode: repressor
Size: 6 genes in 3 operons
Method: comparative genomics reconstruction; positions are relative to the first gene's start codon

Regulated operons:
Operon nrdI2
  Sites: CTACTAGATATAGTAC at -71 (score 4.5); ACACATCATCTTGTAA at -39 (score 3.9)
  nrdI2 (RSal33209_0419): Ribonucleotide reduction protein NrdI
Operon nrdR
  Sites: CCACTACATCTAGTAA at -90 (score 4.8); CATCTATATGTAGTTG at -58 (score 3.8)
  nrdR (RSal33209_2478): Ribonucleotide reductase transcriptional regulator NrdR
Operon nrdH-nrdI-nrdE-nrdF
  Sites: ATACATCATCTTGGGG at -106 (score 4.1); GCACTATATGTAGTAT at -74 (score 4.7)
  nrdH (RSal33209_3481): Glutaredoxin-like protein NrdH, required for reduction of Ribonucleotide reductase class Ib
  nrdI (RSal33209_3482): Ribonucleotide reduction protein NrdI
  nrdE (RSal33209_3483): Ribonucleotide reductase of class Ib (aerobic), alpha subunit (EC 1.17.4.1)
  nrdF (RSal33209_3484): Ribonucleotide reductase of class Ib (aerobic), beta subunit (EC 1.17.4.1)
